One subsystem of OptFlux repository model iBP722, a genome-scale metabolic model of an organism that the file does not name: 1 reaction and 3 genes.
The model file names no subsystems; reactions are grouped by the subsystem or pathway that their identifiers have in BiGG, VMH, KEGG or MetaCyc, so a group may be only a fragment of its pathway.

1. Glycine transport via ABC system
   H2O [cytosol] + Glycine [periplasm] + ATP [cytosol] → Glycine [cytosol] + ADP [cytosol] + Orthophosphate [cytosol]
   Genes: (Asuc_1950 or Asuc_1951) or Asuc_0928

Genes: Asuc_1950, Asuc_1951, Asuc_0928

Subsystem: ATP-driven transport